Ferricytochrome c-553 (cpd19010) in ModelSEED biochemistry

KEGG C01070

Consumed in:
- D-Lactate + 2 Ferricytochrome c-553 <=> Pyruvate + 2 Ferrocytochrome c-553 (rxn15020, EC 1.1.2.5)
- Formate + Ferricytochrome c-553 <=> CO2 + Ferrocytochrome c-553 (rxn39385)